A drug group

Class
Antineoplastic
DG03137  MEK inhibitor

The drug group described above: Pimasertib
KEGG drug group DG01410

Members
D10426  Pimasertib (USAN/INN)
D10486  Pimasertib hydrochloride (USAN)
